GRHPR (Homo sapiens): relations recorded in KEGG
The pairs below are inferred automatically from reactions and complexes. Any citations are for those, not for the pair itself.

GRHPR catalyses a step that follows the step catalysed by AOC2; AOC3; MAOA; MAOB.